Reaction: (9E)-octadecenoate (MNXM1364394) + 2 H(+) (MNXM1) + NADPH (MNXM738702) = NADP(+) (MNXM5) + cis-9-octadecenal (MNXM737572) + H2O (WATER)
Mass and charge balanced.
Compounds:
- (9E)-octadecenoate (MNXM1364394; chebi:30825), C18H33O2, charge -1, SMILES CCCCCCCC/C=C/CCCCCCCC(=O)[O-]
- H(+) (MNXM1; mnx:PROTON), H, charge 1, SMILES [H+]
- NADPH (MNXM738702; chebi:57783), C21H26N7O17P3, charge -4, SMILES NC(=O)C1=CN([C@@H]2O[C@H](COP(=O)([O-])OP(=O)([O-])OC[C@H]3O[C@@H](N4C=NC5=C4N=CN=C5N)[C@H](OP(=O)([O-])[O-])[C@@H]3O)[C@@H](O)[C@H]2O)C=CC1
- NADP(+) (MNXM5; chebi:58349), C21H25N7O17P3, charge -3, SMILES NC(=O)C1=CC=C[N+]([C@@H]2O[C@H](COP(=O)([O-])OP(=O)([O-])OC[C@H]3O[C@@H](N4C=NC5=C4N=CN=C5N)[C@H](OP(=O)([O-])[O-])[C@@H]3O)[C@@H](O)[C@H]2O)=C1
- cis-9-octadecenal (MNXM737572; metacycM:CPD-12667), C18H34O, charge 0, SMILES CCCCCCCC/C=C\CCCCCCCC=O
- H2O (WATER; mnx:WATER), H2O, charge 0, SMILES [H]O[H]

The same reaction in each source database:
- ModelSEED: H2O + NADP + 9-octadecenal = NADPH + 2 H+ + Elaidinsaure

Names: aldehyde dehydrogenase [NAD(P)+]; ALDEHYDE-DEHYDROGENASE-NADORNOP+-RXN.c.metaexp.CPD-12667_CPD-14260_NADP_NADPH; ALDH; aldehyde:NAD(P)+ oxidoreductase; aldehyde dehydrogenase [NAD(P)(+)]
EC numbers: 1.2.1.5 (aldehyde dehydrogenase [NAD(P)(+)])
Source identifiers: ModelSEED rxn36452
MetaNetX MNXR181769
